MNXR121518: thiohydroximate-O-sulfate sulfate/sulfur-lyase (nitrile-forming)

Reaction: phenylpropanonitrile + sulfur + H(+) + sulfate = 2-phenyl-N-(sulfonatooxy)ethanimidothioic acid
Mass and charge balanced.
EC numbers: 4.8.1.5 (thiohydroximate-O-sulfate sulfate/sulfur-lyase (nitrile-forming))

The same reaction in each source database:
- MetaCyc RXN-18228: 2-phenyl-N-(sulfonatooxy)ethanimidothioic acid => 3-phenylpropionitrile + sulfate + sulfur(0) + H+
